KIRREL1 (Homo sapiens): relations recorded in NCI Pathway Interaction Database
The pairs below are inferred automatically from reactions and complexes. Any citations are for those, not for the pair itself.

KIRREL1 catalyses a step that follows the step catalysed by PIP5K1A [PMID 1708307, 8125934, 8316840, 8632828, 8903320, 9115251 and 15 more]; PIP5K1B [PMID 1708307, 8125934, 8316840, 8632828, 8903320, 9115251 and 20 more]; PIP5K1C [PMID 1708307, 8125934, 8316840, 8632828, 8903320, 9115251 and 20 more].